A compound

## Properties
- Formula: C19H26O3
- Exact mass: 302.1882
- Mol weight: 302.41

## Reactions
- 3'-Phosphoadenylyl sulfate + this compound <=> Adenosine 3',5'-bisphosphate + 2-Methoxyestradiol-17beta 3-sulfate (R00537, EC 2.8.2.15)
- this compound + UDP-glucuronate <=> 2-Methoxy-estradiol-17beta 3-glucuronide + UDP (R04354, EC 2.4.1.17)
- 2-Hydroxyestradiol + S-Adenosyl-L-methionine <=> this compound + S-Adenosyl-L-homocysteine (R04764, EC 2.1.1.6)

## Pathways
- Steroid hormone biosynthesis (map00140)

## Classification
- Compounds with biological roles > Steroids > 18-Carbon atoms > Estrane derivatives
- Lipids > ST  Sterol lipids > ST02 Steroids > ST0201 C18 steroids (estrogens) and derivatives

Name of this compound: 2-Methoxy-17beta-estradiol
KEGG compound C05302
Also called: 2-Methoxyestradiol-17beta

## Cross-references
- CAS: 362-07-2
- PubChem: 7686
- ChEBI: 28955
- LIPIDMAPS: LMST02010035
- PDB-CCD: ESM[PDBj]
- J-GLOBAL: J104.105C
